Organism: Lactiplantibacillus plantarum (strain ATCC BAA-793 / NCIMB 8826 / WCFS1) (Lactobacillus plantarum)

Sub-pathway: L-threonine from L-aspartate
Step 4 of 5: Homoserine kinase, gene thrB (lp_0572), UniProt Q88Z08, EC 2.7.1.39
  L-homoserine + ATP = O-phospho-L-homoserine + ADP + H(+) [RHEA:13985]
  Location: Cytoplasm
  Evidence for the pathway: by sequence model

Pathway: L-threonine biosynthesis (amino-acid biosynthesis) in Lactiplantibacillus plantarum (strain ATCC BAA-793 / NCIMB 8826 / WCFS1) (Lactobacillus plantarum).
